Protection mechanism of GPS-mediated Nrf2 for NAFLD
Gentiopicroside Ameliorates Oxidative Stress and Lipid Accumulation through Nuclear Factor Erythroid 2-Related Factor 2 Activation. Meiyu Jin, et al. Oxid Med Cell Longev. 2020;2020:2940746. PMC7317617, Figure 10

The protection mechanism of GPS-mediated Nrf2 for NAFLD. GPS promoted the phosphorylation of PI3K and AKT and the increase of Nrf2 from cytoplasm to nuclear; however, the PI3K/AKT signaling pathway activation could not help Nrf2 expression in the nucleus and inhibit hepatic lipogenesis.

Possible Homo sapiens genes, matched automatically to the figure's text: PIK3CA, PIK3CG, PIK3R3, PIK3R4, PIK3CB, PIK3CD, PIK3R5, PIK3R6, AKT2, AKT3, AKT1, TG, SREBF1, PPARA
